Curated chemical-gene interactions, Comparative Toxicogenomics Database
Organism: Echis carinatus

Effects on cell and tissue processes:
- the compound results in decreased phospholipase A2 activity (PMID 27571102)

Compound: varespladib methyl (MeSH C545088)
